Regulon: RSF2 regulon
Species: Saccharomyces cerevisiae S288c
Database: YEASTRACT+
Systematic name: YJR127C
Product: Rsf2p
Targets: 1110 genes: 35 with DNA binding evidence, 1078 with expression evidence, 3 with both
Sign: positive means that the factor raises the gene's expression

Chip-on-chip (direct evidence; Harbison 2004, PMID 15343339). Strain S288c. Condition: YPD medium; mid-log phase. Genes bound (5):
MIC12, YPT10, TSC10, GIM3, INN1

Chip-on-chip (direct evidence; Workman 2006, PMID 16709784). Strain S288c. Genes bound (2):
YPT10, TSC10

Chip-on-chip (direct evidence; Lee 2002, PMID 12399584). Strain S288c. Condition: YPD medium; mid-log phase. Genes bound (35):
MIC12, YPT10, TSC10, HMRA2, IWR1, PRM7, DET1, YDR514C, SLF1, BST1, LOC1, RIM4, YHR049C-A, MSR1, RPL42B, IMP3, RHO3, VPS55, PEX1, HMG2, LEU3, YLR458W, TAF13, COX7, LTO1,
YGP1, GIM3, INN1, ISW2, MRS6, YRF1-7, HUT1, MMT2, ELP3, YNCG0027W

RT-PCR - wt vs TF mutant (indirect evidence; Lu 2005, PMID 16208474). Strain BY4741. Condition: YNB supplemented with 2% glycerol. Genes positively regulated (7):
RPO41, COX4, MRP13, GUT1, GUT2, RSF1, OLI1

RT-PCR - wt vs TF mutant (indirect evidence; Lu 2005, PMID 16208474). Strain BY4741. Condition: YNB supplemented with 2% ethanol. Genes positively regulated (2):
RSF1, OLI1

Microarray analysis - WT vs TF Deletion (indirect evidence; Reimand 2010, PMID 20385592). Strain BY4741; S288C; R1158. Condition: Standard YPD conditions Dataset ewxtracted from The Longhorn Array Database (LAD). Transcription factor gene deletion. Genes negatively regulated (26):
PHO5, PHM6, AIP5, PYC1, GSC2, YGR226C, ARO9, PHO12, DPH1, OXP1, DCN1, TIS11, ZDS2, PML39, YAP1, SPO20, MSS1, ARG80, AQR1, NCE103, YAP7, YPL216W, MEP3, SSA1, PHO11,
NET1

Microarray analysis - wt vs TF mutant (indirect evidence; Reimand 2010, PMID 20385592). Strain S288c. Condition: YPD medium; mid-log phase. Genes positively regulated (1):
YAL056C-A

Microarray analysis - wt vs TF mutant (indirect evidence; Lu 2005, PMID 16208474). Strain BY4741. Condition: Minimal medium (YNB) supplemented with 2% glycerol. Genes positively regulated (441):
TDA8, YBR124W, YSW1, YBR178W, ERT1, SLM6, HSM3, HAB1, SUL1, YCL076W, YCL065W, FYV5, SPS22, YCL041C, FUS1, YCL023C, LEU2, CWH36, YCL001W-A, YCR001W, POL4, RRT12, TVS1, KIN82, GIT1,
YCR099C, EMA35, YCR101C, PAU3, COS7, MPH2, YDL242W, YDL218W, UGA4, YDL196W, YDL187C, YDL163W, YDL152W, BUD30, ATG9, NDE2, BSC1, YDL032W, DIA3, YDL023C, YDR010C, ATG31, LYS14, CPP3, YDR042C,
NRG1, YDR048C, FMP16, RAD55, YDR112W, YDR149C, YDR193W, RKM2, DON1, TLD1, YDR278C, YDR340W, YDR355C, MOR1, PHO92, YDR401W, DIT2, SIZ1, ARO80, YDR426C, YDR431W, ECM11, YDR455C, JIP4, YDR491C,
VPS3, SLF1, SPS2, SPS1, NPR2, SDD1, MTC7, BUD16, URA3, YEL008W, MIG3, KRE29, MEI4, FCY21, FCY22, GPP2, PTP3, YER091C-A, SHC1, YER097W, SSA4, RPS26B, DMC1, DAK2, YFL051C,
ALR2, YFL040W, YFL032W, YFL015C, RRT5, YFR057W, COS12, YGL262W, YGL260W, YPS5, VEL1, YGL230C, YGL218W, IME4, MND1, ATG1, PMR1, RCK1, YGL149W, YGL138C, YGL132W, YGL109W, YGL074C, YGL052W, MIG1,
HOP2, COG7, YGR051C, FMP48, GID10, PDC6, CTT1, YGR115C, SPT6, YGR122C-A, YGR126W, YGR139W, ECL1, YGR160W, YGR164W, YGR190C, YGR201C, SLI1, RTA1, AMA1, MGA1, GND2, YGR265W, YGR269W, CWC22,
YGR291C, YHL037C, MUP3, SPO11, ETP1, YAP3, YHL005C, SPO13, ECM12, YHR022C, DOG1, PPE1, SAE3, HXT1, SPS100, YHR139C-A, YHR140W, REC104, SDL1, SOA1, BNR1, CSM2, YIL100W, SGA1, PRK1,
ICE2, YIL086C, HOP1, PIG2, YIL032C, EMA17, YIL028W, YIL012W, PAU15, YIR042C, YJL220W, YJL213W, YJL211C, YJL195C, YJL182C, FAR1, INO1, YJL150W, ROQ1, YJL107C, SET4, YJL028W, YJL022W, YJL017W, YJL007C,
YJR037W, ANB1, MNN14, ECM27, DAN1, AAD10, PAU16, PIR3, YKL107W, YKL102C, YKL097C, LPX2, AIM26, YKL031W, YKL030W, YKR015C, HEL1, DBP7, YKR032W, YKR041W, SRL3, RRT7, PUF3, SPO75, SSK1,
YLR012C, GAT3, YLR030W, XYL2, YLR076C, YLR108C, PEP3, SHH4, YLR184W, TOP3, YLR235C, YLR255C, YPT6, YLR269C, YLR282C, MET17, YLR311C, VPS65, YLR334C, SPO77, YLR365W, YLR366W, SSQ1, YLR374C, CTF3,
INA1, YML084W, YML083C, SMA2, PRM6, SPO20, PEX9, YMR031W-A, FAR3, YMR075C-A, YMR082C, YMR085W, SRT1, SPC24, SHH3, YMR119W-A, REC114, YMR135W-A, ATG16, MLH1, ALD3, ALD2, GYL1, ICY1, ORA1,
ROY1, YMR290W-A, ADE4, ERR3, YMR324C, PAU19, YNL337W, DDI2, YNL324W, MON2, YNL296W, BSC4, IST1, RTC4, YNL234W, YNL228W, YNL226W, SQS1, SPS18, YNL198C, SLZ1, YNL195C, YNL170W, CUZ1, KRE33,
SPC98, AQR1, YNL034W, YNL033W, YNL017C, HEF3, YNL013C, PRP2, SOL1, FRE4, YNR068C, BSC5, PDR18, YNR071C, MAN2, COS10, YNR077C, YOL163W, GRE2, RTC1, PFK27, YOL131W, NDJ1, YOL099C, YOL085C,
SMC5, YOL024W, YOL013W-A, YOR024W, YOR029W, DFG16, CRS5, HMS1, YOR041C, VPS5, SKI7, RTS2, RPS7A, SMP3, FYV12, YOR186W, YOR199W, SPR2, YOR225W, IRC13, HES1, PNT1, YOR268C, YOR282W, YOR325W,
TEA1, UBC11, YOR345C, CIN1, MNE1, MEK1, YOR364W, YOR376W, AMF1, YOR387C, YOR392W, PAU21, KAR9, THI21, YPL251W, RPL36B, FMP40, YPL216W, PRM3, YPL185W, YPL182C, SET6, YPL136W, SPO19, KAP120,
RNY1, TFB2, MEI5, DBP1, YPL062W, PMA2, YPL035C, SMA1, YPL025C, YPR012W, YPR014C, YPR039W, ATG11, YPR064W, YPR076W, YPR077C, YPR078C, YPR092W, YPR096C, YPR136C, YPR172W, AQY1, OPT2, ARR2, BI4,
FRT2, DFP2, YAR030C, PRM9, YAR064W, BRN1, SSA3, AAR2, YBL070C, UBP13, YBL065W, MOH1, LSM2, UGA2, GAL7, GAL10, FIG1, CNM1, ECM2, ECM8, SIP4, ARG3, TRL1, YJL086C, SDH9,
YJL043W, YCL074W, CSH1, YDR524W-A, LYS20, YER188C-A, YGL006W-A, SNR190, HXT12, SNR3, SNR53, ALD1, MEL1, PET3, SUC4, RTM1

Microarray analysis - wt vs TF mutant (indirect evidence; Lu 2005, PMID 16208474). Strain BY4741. Condition: Minimal medium (YNB) supplemented with 2% glycerol. Genes negatively regulated (510):
TIM12, YMC2, CYC8, AGP2, AMN1, TOS1, CHK1, MAL33, MAL32, VAC17, YCL042W, PGS1, HSP30, YCR025C, YCR043C, PER1, BUD23, ARE1, YIH1, PAT1, YCR085W, HO, ACK1, AIR2, STE7,
CMR1, CLB3, BPL1, YDL129W, PMT1, PMT5, MRK1, YDL062W, PRP11, SLM3, APC11, MCD1, TRP1, YDR008C, KCS1, GCV1, ENA2, RSM10, BAP3, RTR2, PPH3, APC4, HPR1, CWC15, SPC19,
MRPL7, SEC26, MNN10, YDR269C, YDR290W, ATP5, GIC2, GPI8, TRR1, SXM1, SIP1, NPL3, YHP1, UGO1, YDR476C, SNM1, ITR1, YEL068C, UTR2, RAD23, ANP1, YEL028W, VAC8, BIM1, ISC1,
FIR1, YER039C-A, SAP1, PIC2, HIS1, PET117, PCL6, ZNF1, TUB2, RPO41, MIL1, HAC1, AGX1, FRS2, DEG1, MIC19, PHO4, BNA6, YFR056C, IRC7, HXK2, DOC1, COG1, RRT6, SCS3,
NUP145, MIY3, YGL072C, RPB9, MNP1, HEM2, YGL024W, ALK1, ERG4, PMA1, ERG26, SNU71, MSB2, IMO32, TAM41, YGR054W, MUP1, CLB6, ASN2, VPS62, YGR151C, YGR153W, PTI1, YCH1, ADE3,
TDA10, YHB1, CPD1, RIE1, GCN5, MTM1, YGR266W, YGR290W, YGR293C, ARN2, ARN1, AIM17, YLF2, THR1, YHI9, ERC1, SRB2, SMF2, COX6, GIC1, PAN5, HTD2, PTC7, COX23, YHR130C,
YHR131C, DCD1, SPO12, SPC97, ENO2, OYE2, GND1, SSP1, KOG1, GPI16, SUC2, AIM20, UBP7, PAN6, YIL141W, AXL2, FKH1, SIM1, QDR2, POR2, SEC24, AIR1, SPO22, YIL054W, PRM2,
YIL014C-A, PAN1, FLO11, VTH2, HXT9, YJL218W, REE1, ELO1, CPS1, YJL169W, CIS3, TIM17, LCB3, MRS3, CCT7, GSM1, MRPL49, APS3, PRE3, ESS1, MDE1, RBH2, PET191, CYC1, KCH1,
CDC8, HAM1, LIA1, CDC11, SFC1, ADO1, LIH1, ABM1, YJR114W, ATP2, RSF2, YJR128W, PMT4, CBT1, MNN4, PEX1, LOT5, RCN1, RPC25, CTK1, RMA1, PMU1, PGM1, YPK1, HAP4,
BUD2, CAB3, TEF4, STB6, BLI1, CSE4, PHD1, CCE1, MET14, ECM9, PRY2, MIC60, RHO4, KTR2, CCP1, DAD2, MRPL20, SRP40, PCK1, VBA5, MMP1, YLL053C, ATG10, ORC3, IZH3,
SED5, YLR036C, YLR041W, MLO50, REX2, BMT6, YLR112W, YLR125W, YLR126C, SLS1, DPH6, UPS2, YLR179C, SAM1, MMR1, YLR198C, FRE1, YLR225C, ECM22, CDC42, YLR230W, CDD1, VPS63, YLR278C, YLR279W,
YLR280C, RSO55, GCD7, SEC72, YLR296W, CDA2, SPH1, NKP2, YLR326W, SWC7, ATP10, CST9, AFG2, VIP1, VPS36, RPN13, DIF1, CAR2, MRPL4, GMC2, ERG13, TUB3, NDI1, YML119W, VAN1,
CAC2, YML089C, AIM33, TUB1, CPR3, ORC1, NTE1, SML1, SUR7, YOX1, PSP2, SPT5, CDC5, AIM34, PLB2, CLU1, HOF1, ARG80, FET3, NAT4, MOT3, NAM7, FDO1, NDE1, LDO45,
MRPS8, MRPS17, GCV2, SGS1, YMR193C-A, DML1, GAS3, TRS130, ERG8, FSH2, YMR245W, GTO3, YMR253C, RCE1, BUL1, DSK2, MRPL33, DSS1, LCB1, DYN3, SCW10, GAS1, NIP1, PRE5, ADH6,
SNZ2, ABH1, TOS6, PCL1, WSC2, POP3, GOR1, ORC5, CRS1, ATG2, PPN2, WHI3, YNL165W, PGA1, ALF1, LSM7, AAH1, NAM9, TEP1, MRP35, DCP2, MLS1, DBP2, MSK1, RNH201,
COX5A, COG6, GPI15, IDH1, EFM6, PUB1, MRP7, ATG3, NRM1, COQ2, BIO4, ENB1, HPF1, ZPS1, FRE7, PSF3, ARG8, YGK3, SKM1, YOL106W, AIM39, YOL046C, NGL1, YOL035C, GAS5,
YOL029C, CSI2, YOR012W, CDC21, LPX1, YVC1, AZF1, IRC14, IDH2, YOR146W, MRPL23, PDR5, SME1, TUF1, MSB1, BFR1, MRM1, KIN4, SRL1, YOR248W, NAT5, YOR277C, TIM18, RAX1, NOP58,
SFG1, HSH49, YOR331C, YOR343C, YOR366W, RAD17, GDH1, RDR1, FRE3, FIT2, FIT3, FRE5, PHR1, DIP5, CLN2, BBP1, YAH1, PUS1, OXR1, MRPL40, KIP2, GIP3, ISU1, ODC1, HHO1,
YPL114W, FMP30, INA17, MGR2, MSY1, YPL080C, YPL077C, ALD6, PDR12, ARL3, ISM1, CTF19, SWI1, PDH1, AIM45, ICL2, ATP20, YPR027C, SRO7, MAK3, NHP6A, TKL1, PIS1, CLB2, YPR123C,
CTR1, YPR130C, ASN1, TDA6, GDH3, BOL3, ERV46, YAL037W, RBG1, MTW1, GIP4, CCR4, ATS1, DEP1, CYS3, YAL004W, CDC15, YAR047C, FLO1, YAR066W, YBL100C, IAI11, PET9, YBR013C, MNN2,
HMT1, REB1, ECM33, AAC3, PRY1, YJL064W, LAS21, IRC18, MAD2, MNC1

Microarray analysis - WT vs TF Deletion (indirect evidence; Reimand 2010, PMID 20385592). Strain BY4741; S288C; R1158. Condition: Standard YPD conditions Dataset ewxtracted from The Longhorn Array Database (LAD). Transcription factor gene deletion. Genes positively regulated (114):
PAU8, OPY1, RTC2, CDC28, ATG12, GPX2, TSC10, YCP4, PAU3, YDL211C, HEM3, YFH1, ARP2, DIA3, TGL2, MAK21, GRX3, ALT2, KIN1, HMO1, YDR209C, UPC2, RNH202, SUR2, GIC2,
MCM3, TIR1, SMB1, OXA1, TMT1, YFR006W, OST5, PEX14, USE1, OCH1, MCY1, SCM4, PAC10, MDR1, SPT6, RTS3, HUA1, RTT102, PAU12, CRP1, OYE2, RPN10, SET5, YHR213W, SDL1,
PRM5, CFD1, YIR016W, DAL81, COX16, NPA3, VPS70, RSF2, RMA1, VPH2, CWP1, NAP1, OAF3, HIF1, SED5, ICT1, SRN2, YLR225C, NNT1, SEC72, BER1, LSM3, TUB3, MIH1, TIF34,
EAR1, CLN1, LIP1, PCL1, PDR17, DMA2, RHO2, RCF2, MVD1, PET494, TIR2, WHI2, ETT1, MSA1, UFE1, ORT1, VPS17, WTM2, FAA1, FRT1, SCP1, PRM4, PDR12, DIG1, SWI1,
YPR203W, ADE1, KIN3, PRM9, MST28, SEA4, AST1, SHP1, ETR1, MRX18, NRG2, TIP1, TEC1, RFC5
